Candidate Homo sapiens genes, from OCR of the figure and alias matching: AR, GRB2, PREX1

Caption: Activation of MAPK pathways (highlighted in yellow), the guanyl cyclase pathway (highlighted in orange) and nuclear factor-κB (highlighted in purple) by the adenosine A1 receptor (A1R). AC: adenyl cyclase; cAMP: cyclic adenosine monophosphate; PKA: protein kinase A; PLC: phospholipase C; PIP2: phosphatidylinositol 4,5-bisphosphate; IP3: inositol 1,4,5-trisphosphate; DAG: diacylglycerol; PKC: phosphokinase C; CamKII: calmodulin-dependent protein kinase II; PI3K: phosphatidylinositol 3-kinase; PIP3: phosphatidylinositol 3,4,5-trisphosphate; JNK: c-Jun N-terminal kinase; ERK: extracellular signal-regulated kinase; p38 MAPK: p38 mitogen-activated protein kinase; NOS: nitric oxide synthase; NO: nitric oxide; sGC: soluble guanylyl cyclase; cGMP: cyclic guanosine monophosphate; PKG: protein kinase G; IKK: IκB kinase; NF-kB: nuclear factor-κB.
Paper: The Signaling Pathways Involved in the Anticonvulsive Effects of the Adenosine A1 Receptor. Jeroen Spanoghe, et al. Int J Mol Sci. 2021 Jan;22(1):320. PMC7794785, F5
Pathway figure: Activation of MAPK pathways (highlighted in yellow), the guanyl cyclase pathway (highlighted in orange) and nuclear factorKB (highlighted in purple) by the adenosine A1 receptor (A1R)
